AMP biosynthesis via salvage pathway in Herminiimonas arsenicoxydans

Class: Purine metabolism

Sub-pathway: AMP from ADP
Step 1 of 1: Adenylate kinase, gene adk (HEAR2487), UniProt A4G7X8, EC 2.7.4.3
  AMP + ATP = 2 ADP [RHEA:12973]
  Location: Cytoplasm
  Evidence for the pathway: by sequence model
